dihydrocarveol dehydrogenase
Rhea reaction RHEA:32391

Enzyme classification: EC 1.1.1.296, dihydrocarveol dehydrogenase
Equation: (1R,2R,4R)-dihydrocarveol + NAD(+) = (1R,4R)-dihydrocarvone + NADH + H(+)
Left side:
- (1R,2R,4R)-dihydrocarveol [(−)-dihydrocarveol]: CHEBI:149; formula C10H18O, charge 0; SMILES C=C(C)[C@@H]1CC[C@@H](C)[C@H](O)C1
- NAD(+) [NAD(1−)]: CHEBI:57540; formula C21H26N7O14P2, charge -1; SMILES NC(=O)c1ccc[n+]([C@@H]2O[C@H](COP(=O)([O-])OP(=O)([O-])OC[C@H]3O[C@@H](n4cnc5c(N)ncnc54)[C@H](O)[C@@H]3O)[C@@H](O)[C@H]2O)c1
Right side:
- (1R,4R)-dihydrocarvone [(+)-dihydrocarvone]: CHEBI:154; formula C10H16O, charge 0; SMILES C=C(C)[C@@H]1CC[C@@H](C)C(=O)C1
- NADH [NADH(2−)]: CHEBI:57945; formula C21H27N7O14P2, charge -2; SMILES NC(=O)C1=CN([C@@H]2O[C@H](COP(=O)([O-])OP(=O)([O-])OC[C@H]3O[C@@H](n4cnc5c(N)ncnc54)[C@H](O)[C@@H]3O)[C@@H](O)[C@H]2O)C=CC1
- H(+) [hydron]: CHEBI:15378; formula H, charge 1; SMILES [H+]
Reaction SMILES (left to right): C=C(C)[C@@H]1CC[C@@H](C)[C@H](O)C1.NC(=O)C1=CC=C[N+]([C@@H]2O[C@H](COP(=O)([O-])OP(=O)([O-])OC[C@H]3O[C@@H](N4C=NC5=C4N=CN=C5N)[C@H](O)[C@@H]3O)[C@@H](O)[C@H]2O)=C1>>C=C(C)[C@@H]1CC[C@@H](C)C(=O)C1.NC(=O)C1=CN([C@@H]2O[C@H](COP(=O)([O-])OP(=O)([O-])OC[C@H]3O[C@@H](N4C=NC5=C4N=CN=C5N)[C@H](O)[C@@H]3O)[C@@H](O)[C@H]2O)C=CC1.[H+]
Status: approved, chemically balanced.
Cross-references: MetaCyc RXN-9424
Specific form of: dihydrocarveol + NAD(+) = dihydrocarvone + NADH + H(+) (RHEA:32387)

Literature: PMID:10832640
